UDP-4-amino-4-deoxy-L-arabinose--oxoglutarate aminotransferase (arnB, PA3552); also called Polymyxin resistance protein pmrH, UDP-(beta-L-threo-pentapyranosyl-4''-ulose diphosphate) aminotransferase, UDP-Ara4O aminotransferase

Organism: Pseudomonas aeruginosa PAO1
General function: Involved in transaminase activity
Specific function: Catalyzes the conversion of UDP-4-keto-arabinose (UDP- Ara4O) to UDP-4-amino-4-deoxy-L-arabinose (UDP-L-Ara4N). The modified arabinose is attached to lipid A and is required for resistance to polymyxin and cationic antimicrobial peptides

Pathways:
Amino sugar and nucleotide sugar metabolism (pae00520)

Metabolites:
4-Amino-4-deoxy-L-arabinose; alpha-Ketoglutarate; L-Glutamate; Oxoglutaric acid; UDP-4-Keto-pyranose; UDP-beta-L-Threo-pentapyranos-4-ulose; UDP-β-L-threo-pentapyranos-4-ulose; Uridine 5''-diphospho-{beta}-4-deoxy-4-amino-L-arabinose

Gene Ontology:
Function: binding; catalytic activity; cofactor binding; pyridoxal phosphate binding